ROR1 (ROR family WNT receptor 1)
Homo sapiens, PhosphoSitePlus kinase-substrate dataset

Notation: residue and position, then seven residues on each side, with modifiable residues in lower case

Substrates (1):
- ERBB3 (erb-b2 receptor tyrosine kinase 3): Y1307 HQAPHVHyARLKtLR (in vivo and in vitro)
